Arginine and Proline Metabolism in Escherichia coli O157:H7 str. EC4115
Subsystem of iECH74115_1262, a genome-scale metabolic model of Escherichia coli O157:H7 str. EC4115. It holds 41 reactions and 40 genes.

- S-Adenosyl-L-methionine + H+ => S-Adenosylmethioninamine + CO2 in the cytosol. Adenosylmethionine decarboxylase (EC 4.1.1.50), encoded by speD [ECH74115_0127].
- 1,5-Diaminopentane + S-Adenosylmethioninamine => 5-Methylthioadenosine + H+ + N-3-aminopropyl-1,5-diaminopentane in the cytosol. Aminopropylcadaverine synthase (EC 2.5.1.16), encoded by speE [ECH74115_0128].
- 5-Methylthioadenosine + H2O => 5-Methylthio-D-ribose + Adenine in the cytosol. Methylthioadenosine nucleosidase (EC 3.2.2.9, 3.2.2.16), encoded by mtnN [ECH74115_0169].
- S-Adenosylmethioninamine + Putrescine => 5-Methylthioadenosine + H+ + Spermidine in the cytosol. Spermidine synthase (EC 2.5.1.16), encoded by speE [ECH74115_0128].
- ATP + Reduced glutathione + Spermidine => ADP + Glutathionylspermidine + H+ + Phosphate in the cytosol. Glutathionylspermidine synthetase (EC 6.3.1.8, 6.3.1.9), encoded by gsp [ECH74115_4300].
- Glutathionylspermidine + H2O => Reduced glutathione + Spermidine in the cytosol. Glutathionylspermidine amidase (EC 3.5.1.-, 3.5.1.78), encoded by gsp [ECH74115_4300].
- Acetyl-CoA + Spermidine => N1-Acetylspermidine + CoA + H+ in the cytosol. Spermidine acetyltransferase (EC 2.3.1.57), encoded by speG [ECH74115_2293].
- Acetyl-CoA + Spermidine => CoA + H+ + N8-Acetylspermidine in the cytosol. Spermidine acetyltransferase (N8) (EC 2.6.1.29, 2.3.1.57), encoded by speG [ECH74115_2293].
- N2-Acetyl-L-ornithine + H2O => Acetate + Ornithine in the cytosol. Acetylornithine deacetylase (EC 3.5.1.16, 3.5.1.14), encoded by argE [ECH74115_5417].
- Carbamoyl phosphate + Ornithine <=> L-Citrulline + H+ + Phosphate in the cytosol. Ornithine carbamoyltransferase (EC 2.1.3.3), encoded by argF [ECH74115_5775].
- L-Aspartate + ATP + L-Citrulline => AMP + N(omega)-(L-Arginino)succinate + H+ + Diphosphate in the cytosol. Argininosuccinate synthase (EC 6.3.4.5), encoded by argG [ECH74115_4494].
- N(omega)-(L-Arginino)succinate <=> L-Arginine + Fumarate in the cytosol. Argininosuccinate lyase (EC 4.3.2.1), encoded by argH [ECH74115_5420].
- L-Arginine + H+ => Agmatine + CO2 in the cytosol. Arginine decarboxylase (EC 4.1.1.19), encoded by adiA [ECH74115_5631].
- Agmatine + H2O => Putrescine + Urea in the cytosol. Agmatinase (EC 3.5.3.11), encoded by speB [ECH74115_4239].
- 2-Oxoglutarate + Putrescine => 4-Aminobutanal + L-Glutamate in the cytosol. Putrescine Transaminase (EC 2.6.1.29, 2.6.1.82), encoded by ygjG [ECH74115_4387].
- 4-Aminobutanal + H2O + NAD+ => 4-Aminobutanoate + 2 H+ + NADH in the cytosol. Aminobutyraldehyde dehydrogenase (EC 1.2.1.19, 1.2.1.3, 1.2.1.-), encoded by ydcW [ECH74115_2050].
- 4-Aminobutanoate + 2-Oxoglutarate => L-Glutamate + Succinic semialdehyde in the cytosol. 4-aminobutyrate transaminase (EC 2.6.1.19), encoded by gabT2 [ECH74115_3904] or gabT1 [ECH74115_1944].
- Acetyl-CoA + L-Glutamate => N-Acetyl-L-glutamate + CoA + H+ in the cytosol. N-acetylglutamate synthase (EC 2.3.1.1), encoded by argA [ECH74115_4083].
- N-Acetyl-L-glutamate + ATP => N-Acetyl-L-glutamyl 5-phosphate + ADP in the cytosol. Acetylglutamate kinase (EC 2.7.2.8), encoded by argB [ECH74115_5419].
- N-Acetyl-L-glutamate 5-semialdehyde + NADP+ + Phosphate <=> N-Acetyl-L-glutamyl 5-phosphate + H+ + NADPH in the cytosol. N-acetyl-g-glutamyl-phosphate reductase (EC 1.2.1.38), encoded by argC [ECH74115_5418].
- N2-Acetyl-L-ornithine + 2-Oxoglutarate <=> N-Acetyl-L-glutamate 5-semialdehyde + L-Glutamate in the cytosol. Acetylornithine transaminase (EC 2.6.1.11), encoded by astC [ECH74115_2466] or argD [ECH74115_4669].
- N-Acetyl-L-glutamate 5-semialdehyde + H2O => Acetate + L-Glutamate 5-semialdehyde in the cytosol. N-acetylornithine deacetylase, encoded by argE [ECH74115_5417].
- L-Glutamate 5-semialdehyde => 1-Pyrroline-5-carboxylate + H2O + H+ in the cytosol. L-glutamate 5-semialdehyde dehydratase (spontaneous), spontaneous (no gene).
- 1-Pyrroline-5-carboxylate + 2 H2O + NAD+ => L-Glutamate + H+ + NADH in the cytosol. 1-pyrroline-5-carboxylate dehydrogenase (EC 1.5.1.12, 1.2.1.88), encoded by putA [ECH74115_1251].
- ATP + L-Glutamate => ADP + L-Glutamate 5-phosphate in the cytosol. Glutamate 5-kinase (EC 2.7.2.11), encoded by proB [ECH74115_0287].
- L-Glutamate 5-phosphate + H+ + NADPH => L-Glutamate 5-semialdehyde + NADP+ + Phosphate in the cytosol. Glutamate-5-semialdehyde dehydrogenase (EC 1.2.1.41), encoded by proA [ECH74115_0288].
- 2-keto-4-methylthiobutyrate + L-Glutamate => 2-Oxoglutarate + L-Methionine in the cytosol. 2-keto-4-methylthiobutyrate transamination (EC 2.6.1.57, 2.6.1.5), encoded by tyrB [ECH74115_5556].
- 2-Oxoglutarate + N2-Succinyl-L-ornithine => L-Glutamate + N2-Succinyl-L-glutamate 5-semialdehyde in the cytosol. Succinylornithine transaminase (EC 2.6.1.81), encoded by astC [ECH74115_2466].
- H2O + NAD+ + N2-Succinyl-L-glutamate 5-semialdehyde => 2 H+ + NADH + N2-Succinyl-L-glutamate in the cytosol. Succinylglutamic semialdehyde dehydrogenase (EC 1.2.1.71), encoded by astD [ECH74115_2464].
- H2O + N2-Succinyl-L-glutamate => L-Glutamate + Succinate in the cytosol. Succinylglutamate desuccinylase (EC 3.5.1.96), encoded by astE [ECH74115_2462].
- 1-Pyrroline-5-carboxylate + 2 H+ + NADPH => NADP+ + L-Proline in the cytosol. Pyrroline-5-carboxylate reductase (EC 1.5.1.2), encoded by proC [ECH74115_0460].
- FAD + L-Proline => 1-Pyrroline-5-carboxylate + FADH2 + H+ in the cytosol. Proline dehydrogenase (EC 1.5.-.-, 1.5.99.8), encoded by putA [ECH74115_1251].
- H+ + NADH + Succinic semialdehyde <=> Gamma-hydroxybutyrate + NAD+ in the cytosol. Gamma-hydroxybutyrate dehydrogenase (NADH) (EC 1.1.1.61), encoded by ECH74115_5329.
- H2O + NAD+ + Succinic semialdehyde => 2 H+ + NADH + Succinate in the cytosol. Succinate-semialdehyde dehydrogenase (NAD) (EC 1.2.1.16, 1.2.1.24), encoded by ECH74115_2138.
- H2O + NADP+ + Succinic semialdehyde => 2 H+ + NADPH + Succinate in the cytosol. Succinate-semialdehyde dehydrogenase (NADP) (EC 1.2.1.79, 1.2.1.16), encoded by gabD [ECH74115_3903] or ECH74115_2138.
- L-Arginine + Succinyl-CoA => CoA + H+ + N2-Succinyl-L-arginine in the cytosol. Arginine succinyltransferase (EC 2.3.1.109), encoded by astA [ECH74115_2465].
- 2 H2O + 2 H+ + N2-Succinyl-L-arginine => CO2 + 2 Ammonium + N2-Succinyl-L-ornithine in the cytosol. Succinylarginine dihydrolase (EC 3.5.3.23), encoded by astB [ECH74115_2463].
- H+ + Ornithine => CO2 + Putrescine in the cytosol. Ornithine Decarboxylase (EC 4.1.1.17), encoded by speC [ECH74115_4269].
- H2O + L-Prolinylglycine => Glycine + L-Proline in the cytosol. Aminopeptidase (pro-gly), encoded by pepA [ECH74115_5781] or pepD [ECH74115_0282] or pepB [ECH74115_3754] or pepN [ECH74115_1094].
- L-Arginine + H+ => Agmatine + CO2 in the periplasm. Arginine decarboxylase (EC 4.1.1.19), encoded by speA [ECH74115_4241].
- 2 ATP + L-Glutamine + H2O + Bicarbonate => 2 ADP + Carbamoyl phosphate + L-Glutamate + 2 H+ + Phosphate in the cytosol. Carbamoyl-phosphate synthase (glutamine-hydrolysing) (EC 6.3.5.5), encoded by carA [ECH74115_0035] and carB [ECH74115_0036].